Curated chemical-gene interactions, Comparative Toxicogenomics Database
Organism: Rattus norvegicus

The compound results in decreased activity of protein:
- Dpp4 (PMID 22125632)

Interactions in context:
- the compound inhibits the reaction [[Diethylnitrosamine co-treated with Carbon Tetrachloride] results in increased expression of AFP protein] (PMID 33840231)
- the compound promotes the reaction [taxifolin inhibits the reaction [[Diethylnitrosamine co-treated with Carbon Tetrachloride] results in increased expression of AFP protein]] (PMID 33840231)
- taxifolin promotes the reaction [the compound inhibits the reaction [[Diethylnitrosamine co-treated with Carbon Tetrachloride] results in increased expression of AFP protein]] (PMID 33840231)
- the compound inhibits the reaction [[Diethylnitrosamine co-treated with Carbon Tetrachloride] results in decreased expression of BECN1 protein] (PMID 33840231)
- the compound promotes the reaction [taxifolin inhibits the reaction [[Diethylnitrosamine co-treated with Carbon Tetrachloride] results in decreased expression of BECN1 protein]] (PMID 33840231)
- taxifolin promotes the reaction [the compound inhibits the reaction [[Diethylnitrosamine co-treated with Carbon Tetrachloride] results in decreased expression of BECN1 protein]] (PMID 33840231)
- the compound inhibits the reaction [[Diethylnitrosamine co-treated with Carbon Tetrachloride] results in decreased expression of CASP3 protein] (PMID 33840231)
- the compound promotes the reaction [taxifolin inhibits the reaction [[Diethylnitrosamine co-treated with Carbon Tetrachloride] results in decreased expression of CASP3 protein]] (PMID 33840231)
- taxifolin promotes the reaction [the compound inhibits the reaction [[Diethylnitrosamine co-treated with Carbon Tetrachloride] results in decreased expression of CASP3 protein]] (PMID 33840231)
- the compound inhibits the reaction [[Diethylnitrosamine co-treated with Carbon Tetrachloride] results in decreased expression of CASP9 protein] (PMID 33840231)
- the compound promotes the reaction [taxifolin inhibits the reaction [[Diethylnitrosamine co-treated with Carbon Tetrachloride] results in decreased expression of CASP9 protein]] (PMID 33840231)
- taxifolin promotes the reaction [the compound inhibits the reaction [[Diethylnitrosamine co-treated with Carbon Tetrachloride] results in decreased expression of CASP9 protein]] (PMID 33840231)
- the compound inhibits the reaction [[Diethylnitrosamine co-treated with Carbon Tetrachloride] results in increased expression of GPT protein] (PMID 33840231)
- the compound promotes the reaction [taxifolin inhibits the reaction [[Diethylnitrosamine co-treated with Carbon Tetrachloride] results in increased expression of GPT protein]] (PMID 33840231)
- taxifolin promotes the reaction [the compound inhibits the reaction [[Diethylnitrosamine co-treated with Carbon Tetrachloride] results in increased expression of GPT protein]] (PMID 33840231)
- the compound inhibits the reaction [[Diethylnitrosamine co-treated with Carbon Tetrachloride] results in increased expression of IL1A protein] (PMID 33840231)
- the compound promotes the reaction [taxifolin inhibits the reaction [[Diethylnitrosamine co-treated with Carbon Tetrachloride] results in increased expression of IL1A protein]] (PMID 33840231)
- taxifolin promotes the reaction [the compound inhibits the reaction [[Diethylnitrosamine co-treated with Carbon Tetrachloride] results in increased expression of IL1A protein]] (PMID 33840231)
- the compound inhibits the reaction [[Diethylnitrosamine co-treated with Carbon Tetrachloride] results in decreased expression of NFE2L2 protein] (PMID 33840231)
- the compound promotes the reaction [taxifolin inhibits the reaction [[Diethylnitrosamine co-treated with Carbon Tetrachloride] results in decreased expression of NFE2L2 protein]] (PMID 33840231)
- taxifolin promotes the reaction [the compound inhibits the reaction [[Diethylnitrosamine co-treated with Carbon Tetrachloride] results in decreased expression of NFE2L2 protein]] (PMID 33840231)
- the compound inhibits the reaction [[Diethylnitrosamine co-treated with Carbon Tetrachloride] results in decreased expression of PON1 protein] (PMID 33840231)
- the compound promotes the reaction [taxifolin inhibits the reaction [[Diethylnitrosamine co-treated with Carbon Tetrachloride] results in decreased expression of PON1 protein]] (PMID 33840231)
- taxifolin promotes the reaction [the compound inhibits the reaction [[Diethylnitrosamine co-treated with Carbon Tetrachloride] results in decreased expression of PON1 protein]] (PMID 33840231)
- [the compound co-treated with taxifolin] inhibits the reaction [[Diethylnitrosamine co-treated with Carbon Tetrachloride] results in increased expression of RELA protein] (PMID 33840231)
- the compound inhibits the reaction [[Diethylnitrosamine co-treated with Carbon Tetrachloride] results in increased expression of RELA protein] (PMID 33840231)
- the compound inhibits the reaction [[Diethylnitrosamine co-treated with Carbon Tetrachloride] results in increased expression of TGFB1 protein] (PMID 33840231)
- the compound promotes the reaction [taxifolin inhibits the reaction [[Diethylnitrosamine co-treated with Carbon Tetrachloride] results in increased expression of TGFB1 protein]] (PMID 33840231)
- taxifolin promotes the reaction [the compound inhibits the reaction [[Diethylnitrosamine co-treated with Carbon Tetrachloride] results in increased expression of TGFB1 protein]] (PMID 33840231)
- the compound inhibits the reaction [[Diethylnitrosamine co-treated with Carbon Tetrachloride] results in increased expression of TLR4 protein] (PMID 33840231)
- the compound promotes the reaction [taxifolin inhibits the reaction [[Diethylnitrosamine co-treated with Carbon Tetrachloride] results in increased expression of TLR4 protein]] (PMID 33840231)
- taxifolin promotes the reaction [the compound inhibits the reaction [[Diethylnitrosamine co-treated with Carbon Tetrachloride] results in increased expression of TLR4 protein]] (PMID 33840231)

Effects on cell and tissue processes:
- the compound inhibits the reaction [[[Diethylnitrosamine co-treated with Carbon Tetrachloride] results in increased lipid oxidation] which results in increased abundance of Malondialdehyde], in Liver (PMID 33840231)
- the compound promotes the reaction [taxifolin inhibits the reaction [[[Diethylnitrosamine co-treated with Carbon Tetrachloride] results in increased lipid oxidation] which results in increased abundance of Malondialdehyde]], in Liver (PMID 33840231)
- taxifolin promotes the reaction [the compound inhibits the reaction [[[Diethylnitrosamine co-treated with Carbon Tetrachloride] results in increased lipid oxidation] which results in increased abundance of Malondialdehyde]], in Liver (PMID 33840231)

Compound: alogliptin (MeSH C520853)
